Estradiol
Danio rerio, Comparative Toxicogenomics Database, MeSH D004958

Estradiol results in decreased expression of mRNA:
- abca1a, acot16, adh8b, afp4, akr1a1a, ambp, and2, ankrd1b, ankrd9, anxa1a, anxa1c, apoa1a, apoa2, apoa4b.1, apoa4a, apoa4b.2, apoa4b.3, apoba, apobb.1, apobb.2, apoc2, apoea, apoeb, apom, aqp8a.1, arl5c, atic, c8a, c9, cebpd, ces2a, cetp, cfd, cfh, ckmt1, cldn7a, cldnk, cmah, cox4i1l, cox7a1, cp, crybb1l3, crybgx, ctsla, cyp2p9, dao.1, dao.2, dao.3, dhrs13a.2, diabloa, dpydb, dysf, elovl6l, enam, epd, epdl2, erlin2, f10, fabp2, fbp1b, fgb, fgg, fosab, g6pc1a.1, gadd45ba, glula, grhprb, hamp, hao1, itgb1b.2, klf3, krt1-19e, krt15, krt5, krt91, lgals1l1, lgals2a, lgals2b, mapkbp1, masp2, matn1, mboat1, mbpb, msrb2, mt, nccrp1, neflb, nfkbiaa, nmnat1, nr1d2a, paics, pfkfb3, pfkfb4b, pik3r3a, ponzr3, ppp1r3ab, prkg1a, pygl, rasd1, rel, rgl3a, s100a10a, s100z, sardh, sarm1, sdr42e2, selenop, serpinb1l1, sgk2b, sidt2, slc16a12b, slc25a25a, slc37a4a, slc39a5, slc43a2b, slc45a2, socs3a, spata13, stk35, tefb, tenm3, tm4sf4, tmem45b, tnni1d, tnni4b.3, tpm4b, tsc22d3, ucp2, uox, vtna (PMID 29458080)
- adh8a, anxa5b, atm, baxa, bcl2l1, casp8, cat, ccnc, ccnd1, ccng1, cdkn1a, chek2, cyp1a, cyp2y3, ddb1, ddit3, dnaja3a, egr1, ercc1, ercc3, faslg, fmo5, gadd45ab, gsr, gstm.3, hmox1a, hsp90b1, hspa14, hspa4b, hspa5, hspa9, hspb1, hspd1, hspe1, mdm2, mif, mt2, nfkbiab, nsfa, pcna, pora, prdx2, rad23aa, rad50, serpine2, sod1, st13, tnfrsfa, tnfsf10, traf4a, ugt1ab, unga, xrcc2 (PMID 24349563)
- aldh2.1, aldoaa, aldoab, anpepb.1, aoc2, apoa1b, bco1l, cyp1b1, cyp26b1, cyp7a1, dgat1a, gpib, gsto2, gstp1.2, gstp1.1, gstr, idh1, rbp3, mfsd2aa, opn4.1, osbpl7, pdha1a, pfkma, pfkmb, pklr, pkmb, prph2lb, rpe65a, rrm2, sigmar1, spns1, tnfaip8l3, ugt1a1, vsx1 (PMID 30248606)
- agxtb, f2, fabp10a, fkbp5, hpxa, klf9, nxf1b, pnp4b, sult1st3 (PMID 24223173)
- col18a1a, col7a1, col7a1l, col9a1a, col9a3, fgf6a (PMID 29499231)
- cart4, faah2a, lepa, npy, pparaa (PMID 27014939)
- ccl20b, dgat2, il1b, pparg (PMID 31352104)
- esr1, esr2a, plcg1, prkcaa (PMID 37689172)
- gria1a, grin1a, slc17a7a (PMID 34808222)
- cyp19a1a (PMID 18461179)
- f2r (PMID 23557687)
- lyz (PMID 29902668)

Estradiol affects the expression of mRNA:
- abcb7, ACKR3, acp2, adamts18, ADCYAP1R1, adka, alas2, ank3b, apbb3, aqp8a.1, arl11, arnt, asic2, atoh1a, atp2a1, atp5f1b, b4galt6, bcap31, bcas2, bcl6aa, bin1b, blk, bnip3lb, bop1, c9, cacna1da, caprin2, capzb, cavin1b, cd74b, cdc73, cdh5, celsr1a, cers6, chka, chn2, chrna6, chrna7a, chrna9a, COL9A1, cpsf4, CREBBP, crkl, csk, cspg4, cth, ctssl, cxadr, cygb1, dchs1b, ddx5, DGKA, dmgdh, dusp2, dusp4, dusp6, dvl1b, edar, edaradd, elmo1, emx2, enpp4, ephb3a, epoa, ethe1, exosc7, eya4, fads2, fgb, fgf13a, flna, foxp2, fstl3, fth1a, gdf11, gemin4, gfpt1, gmnn, gpat4, gpx1a, gypc, gzmk, hhip, hnrnpaba, hnrnpd, htt, huwe1, ilk, ing3, ing5a, ipo9, itpr3, jak1, jam3b, jupa, kcnj1a.1, klc1b, krt18a.1, las1l, ldb2a, lhx9, lmna, lpar1, ly75, mafba, map4k2, mef2d, mindy3, minpp1b, mst1, mtf2, mthfd1l, MUC2, myf5, ndufb4, nf2b, ngfb, NKX2-8, nop10, nop58, notch2, nr4a1, nrp1a, oca2, pax4, pax7a, pcca, pde4d, phc1, phyh, pip5k1ba, pitpnaa, pla2g4aa, plcd4b, plg, plxna4, pnpo, pofut1, pole2, pole4, ppl, prcp, prx, ptbp1a, ptch1, ptch2, PURA, qars1, rabgef1, ralgapa1 (PMID 23557687)
- raly, rbbp6, rbm39a, rela, renbp, rgs1, rln1, rpe, RPE65, rsu1, sall1a, sall2, sardh, SATB1, sc5d, scarb2a, scn3b, SH2D2A, slc12a3, slc1a2b, smo, smyd3, snai2, sox4a, srpx, stk31, stmn1a, sytl1, taf4b, tax1bp1b, tbpl2, tfam, tfap2a, tfap2c, tfr2, TLN2, tnfsf12, traip, trpv1, tspan4b, tube1, u2af1, UACA, ube2v2, usp3, vegfaa, wars1, wdr75, wnt16, wnt4, xpa, xpo1b (PMID 23557687)
- actc1b, actb1, actb2, adh8a, aldob, chd1l, dhx38, eno1a, ercc3, esr1, gapdh, gapdhs, hibadhb, hoxa3a, myo6a, nr1d1, smarca4a, vtg2, vtg3, vtg5, vtg6, vtg7 (PMID 18214933)
- cyp3c1, cyp3c2, cyp3c3, cyp3c4 (PMID 30393146)
- hsp90aa1.1, ptgs1, tp53 (PMID 24349563)
- abhd4 (PMID 27014939)

Estradiol results in increased expression of mRNA:
- bicral, col28a2a, cyp1a, dna2, efr3bb, hibadhb, irx5a, mapk10, mbpa, mmp25a, ncapd2, notch1a, nphp4, prkag3b, rreb1b, rrm2, scn1ba, serpinh1b, slc23a1, slc26a3.2, slc9a5, socs9, srrm1, srsf6b, synrg, tmem69, unc13c, ypel2b (PMID 29458080)
- acp5a, cd36, cpt1aa, cyp1c1, fabp1a, fasn, gadd45ba, gpx1a, il17ra1a, il6, lyz, mttp, nkap, srebf1, tlr1 (PMID 31352104)
- bdnf, creb1a, gria1a, gria1b, gria2b, grin1a, grin1b, grm1a, grm1b, grm5b, mapk1, npas4a, wnt3 (PMID 32045791)
- akr1a1a, aldh9a1b, apoa1a, apoa4a, apobb.1, ggctb, gstm.3, hsd17b12b, odc1, opn1mw2, rdh10b, srd5a2a (PMID 30248606)
- cpn1, cyp11a1.1, dazl, eif4e1b, f13a1a.1, vtg3, zp3 (PMID 24223173)
- apoeb, myclb, ncln, snrnp35, sp4 (PMID 22194820)
- gabra2a, oxt, slc12a2, slc12a5b, slc6a1a (PMID 34808222)
- ccl34a.4, il1b, nos2a, tnfa (PMID 20153439)
- cnmd, smad3a, sox10, tgfb3 (PMID 37689172)
- esr2b, pgr, vtg4, vtg5 (PMID 23306105)
- cyp19a1a, esr1, vtg2 (PMID 19095286)
- fgg, proca, serpinc1 (PMID 23557687)
- cxcl8a, mpx (PMID 29902668)
- fgf19, tgfbr1a (PMID 29499231)
- cyp19a1b (PMID 11399458)
- esr2a (PMID 26857037)
- gper1 (PMID 27153368)
- srebf2 (PMID 27014939)
- vtg1 (PMID 17366571)

Estradiol results in increased activity of protein:
- esr2a, esr2b (PMID 22045033)
- acox1 (PMID 16002344)
- cat (PMID 31352104)
- esr1 (PMID 18801367)
- ESR2 (PMID 12387416)

Estradiol results in increased expression of protein:
- inhbab, lhcgr (PMID 23851042)
- cyp19a1b (PMID 17234648)
- oxt (PMID 34808222)
- pparg (PMID 15964169)
- vtg1 (PMID 19371759)

Estradiol binds to protein:
- esr2a, esr2b (PMID 27047331)
- esr1 (PMID 22941308)

Estradiol results in increased phosphorylation of protein:
- mapk1, mapk3 (PMID 32045791)
- rps6 (PMID 30641053)

Estradiol results in increased expression of mRNA alternative form:
- esr1 (PMID 24090614)

Estradiol results in decreased activity of protein:
- slco1d1 (PMID 25088042)

Interactions in context:
- Estradiol results in increased expression of and results in increased phosphorylation of AKT1 protein (PMID 30641053)
- GPER1 protein affects the reaction [Estradiol results in increased phosphorylation of AKT1 protein] (PMID 30641053)
- [prochloraz results in decreased expression of CRHB mRNA] which results in decreased abundance of Estradiol (PMID 21158436)
- [4-tert-octylphenol co-treated with Estradiol co-treated with bisphenol A] results in increased expression of CYP19A1B mRNA (PMID 23721851)
- Benzo(a)pyrene inhibits the reaction [Estradiol results in increased expression of CYP19A1B mRNA] (PMID 17234648)
- bisphenol P inhibits the reaction [Estradiol results in increased expression of CYP19A1B mRNA] (PMID 36220475)
- Cadmium Chloride inhibits the reaction [Estradiol results in increased expression of CYP19A1B mRNA] (PMID 26857037)
- Cadmium Chloride inhibits the reaction [Estradiol results in increased expression of CYP19A1B protein] (PMID 26857037)
- [ESR1 protein co-treated with Estradiol] results in increased expression of CYP19A1B mRNA (PMID 27047331)
- [ESR1 protein co-treated with Estradiol] results in increased expression of CYP19A1B protein (PMID 27245768)
- [ESR2A protein co-treated with Estradiol] affects the expression of CYP19A1B protein (PMID 27245768)
- [ESR2B protein co-treated with Estradiol] affects the expression of CYP19A1B protein (PMID 27245768)
- [Ethinyl Estradiol co-treated with Estradiol co-treated with Estrone] results in increased expression of CYP19A1B mRNA (PMID 23721851)
- fluorene-9-bisphenol inhibits the reaction [Estradiol results in increased expression of CYP19A1B mRNA] (PMID 36220475)
- Fulvestrant inhibits the reaction [Estradiol results in increased expression of CYP19A1B mRNA] (PMID 22006313, 37418940)
- Tamoxifen inhibits the reaction [Estradiol results in increased expression of CYP19A1B mRNA] (PMID 26908177)
- Tetrachlorodibenzodioxin inhibits the reaction [Estradiol results in increased expression of CYP19A1B mRNA] (PMID 17234648)
- [triclocarban co-treated with Estradiol] results in increased expression of CYP19A1B mRNA (PMID 23524099)
- triclocarban promotes the reaction [Estradiol results in increased expression of CYP19A1B mRNA] (PMID 22006313)
- zinc chloride inhibits the reaction [Cadmium Chloride inhibits the reaction [Estradiol results in increased expression of CYP19A1B protein]] (PMID 26857037)
- 1,1-bis(4-hydroxyphenyl)-2,2-dichloroethylene inhibits the reaction [Estradiol results in increased activity of ESR1 protein] (PMID 36195136)
- bisphenol P inhibits the reaction [Estradiol results in increased expression of ESR1 mRNA] (PMID 36220475)
- Cadmium Chloride inhibits the reaction [Estradiol results in increased expression of ESR1 mRNA] (PMID 26857037)
- Estradiol binds to and results in increased activity of ESR1 protein (PMID 21269433)
- fluorene-9-bisphenol inhibits the reaction [Estradiol results in increased expression of ESR1 mRNA] (PMID 36220475)
- 1,1-bis(4-hydroxyphenyl)-2,2-dichloroethylene inhibits the reaction [Estradiol results in increased activity of ESR2A protein] (PMID 36195136)
- bisphenol P promotes the reaction [Estradiol results in increased expression of ESR2A mRNA] (PMID 36220475)
- Cadmium Chloride inhibits the reaction [Estradiol results in increased expression of ESR2A mRNA] (PMID 26857037)
- Estradiol binds to and results in increased activity of ESR2A protein (PMID 21269433)
- fluorene-9-bisphenol inhibits the reaction [Estradiol results in increased expression of ESR2A mRNA] (PMID 36220475)
- 1,1-bis(4-hydroxyphenyl)-2,2-dichloroethylene inhibits the reaction [Estradiol results in increased activity of ESR2B protein] (PMID 36195136)
- bisphenol P promotes the reaction [Estradiol results in increased expression of ESR2B mRNA] (PMID 36220475)
- Cadmium Chloride inhibits the reaction [Estradiol results in increased expression of ESR2B mRNA] (PMID 26857037)
- Estradiol binds to and results in increased activity of ESR2B protein (PMID 21269433)
- fluorene-9-bisphenol inhibits the reaction [Estradiol results in increased expression of ESR2B mRNA] (PMID 36220475)
- fluorene-9-bisphenol inhibits the reaction [Estradiol results in increased expression of GPER1 mRNA] (PMID 36220475)
- GPER1 protein affects the chemical synthesis of Estradiol (PMID 29065151)
- GPER1 protein affects the reaction [Estradiol results in increased phosphorylation of RPS6 protein] (PMID 30641053)
- GPER1 protein affects the susceptibility to Estradiol (PMID 30641053)
- LEPA promotes the reaction [Oxygen deficiency results in decreased abundance of Estradiol] (PMID 22816610)
- MTOR protein affects the reaction [Estradiol results in increased phosphorylation of RPS6 protein] (PMID 30641053)
- MTOR protein affects the susceptibility to Estradiol (PMID 30641053)
- SLCO1D1 protein binds to and results in increased transport of Estradiol analog (PMID 25088042)
- 4-nonylphenol inhibits the reaction [SULT1ST2 protein affects the sulfation of Estradiol] (PMID 12943655)
- 4-octylphenol inhibits the reaction [SULT1ST2 protein affects the sulfation of Estradiol] (PMID 12943655)
- bisphenol A inhibits the reaction [SULT1ST2 protein affects the sulfation of Estradiol] (PMID 12943655)
- [SULT1ST2 protein co-treated with Phosphoadenosine Phosphosulfate] affects the sulfation of Estradiol (PMID 12943655)
- Estradiol inhibits the reaction [Trinitrobenzenesulfonic Acid results in decreased expression of TJP1 protein] (PMID 36716863)
- UGT5A5 protein results in increased glucuronidation of Estradiol (PMID 24728488)
- UGT5B2 protein results in increased glucuronidation of Estradiol (PMID 24728488)
- UGT5E1 protein results in increased glucuronidation of Estradiol (PMID 24728488)
- bisphenol P inhibits the reaction [Estradiol results in increased expression of VTG1 mRNA] (PMID 36220475)
- [Estradiol co-treated with bisphenol A] results in increased expression of VTG1 mRNA (PMID 30677730)
- [Estradiol co-treated with nonylphenol] results in increased expression of VTG1 mRNA (PMID 30677730)
- fluorene-9-bisphenol inhibits the reaction [Estradiol results in increased expression of VTG1 mRNA] (PMID 36220475)
- Tamoxifen inhibits the reaction [Estradiol results in increased expression of VTG1 mRNA] (PMID 19371759, 26908177)
- Tamoxifen inhibits the reaction [Estradiol results in increased expression of VTG1 protein] (PMID 19371759)

Effects on cell and tissue processes:
- Estradiol results in increased acid phosphatase activity, in Liver (PMID 31352104)
- Estradiol results in increased alkaline phosphatase activity, in Liver (PMID 31352104)
- Estradiol results in increased cAMP biosynthetic process, in Oocytes (PMID 26490843)
- Estradiol results in increased DNA-binding transcription factor activity, in Liver (PMID 36195136)
- Estradiol results in increased DNA-binding transcription factor activity, in Heart (PMID 36195136)
- Estradiol affects embryo development, in Embryo, Nonmammalian, Skull, Cartilage (PMID 37689172)
- Estradiol affects embryonic body morphogenesis, in Body Regions (PMID 27107150)
- Estradiol inhibits the reaction [tris(1,3-dichloro-2-propyl)phosphate results in decreased epiboly involved in gastrulation with mouth forming second], in Blastula (PMID 31385694)
- [bisphenol A affects estrogen biosynthetic process] which affects the abundance of Estradiol, in Plasma (PMID 31352099)
- [Ethylenethiourea affects estrogen biosynthetic process] which results in decreased abundance of Estradiol, in Testis (PMID 34571837)
- [[Ketoconazole co-treated with bisphenol A] affects estrogen biosynthetic process] which affects the abundance of Estradiol, in Plasma (PMID 31352099)
- [perfluorooctane sulfonic acid affects estrogen biosynthetic process] which affects the abundance of Estradiol (PMID 31437491)
- [Acetaminophen affects estrogen metabolic process] which results in increased abundance of Estradiol, in Ovary (PMID 36167911)
- [Acetaminophen affects estrogen metabolic process] which results in increased abundance of Estradiol, in Testis (PMID 36167911)
- [azoxystrobin affects estrogen metabolic process] which affects the abundance of Estradiol, in Embryo, Nonmammalian (PMID 30615409)
- [bisphenol A affects estrogen metabolic process] which results in increased abundance of Estradiol, in Ovary (PMID 33940192)
- [bisphenol AF affects estrogen metabolic process] which results in increased abundance of Estradiol, in Embryo, Nonmammalian (PMID 36195136)
- [diethyl phthalate affects estrogen metabolic process] which results in decreased abundance of Estradiol, in Ovary (PMID 33940192)
- [methylparaben affects estrogen metabolic process] which results in decreased abundance of Estradiol, in Embryo, Nonmammalian, Blood (PMID 36470324)
- [triphenyltin chloride affects estrogen metabolic process] which results in decreased abundance of Estradiol, in Body Regions (PMID 32525014)
- Estradiol results in increased fatty acid biosynthetic process, in Liver (PMID 31352104)
- [Estradiol results in increased fatty acid biosynthetic process] which results in increased abundance of Fatty Acids, Nonesterified, in Liver (PMID 31352104)
- 4-(6-bromo-1,3-benzodioxol-5-yl)-3a,4,5,9b-3H-cyclopenta(c)quinoline inhibits the reaction [[Estradiol affects mitotic cell cycle process] which results in increased G2/M transition of mitotic cell cycle], in Hepatocytes (PMID 30641053)
- [Estradiol affects mitotic cell cycle process] which results in increased G2/M transition of mitotic cell cycle, in Hepatocytes (PMID 30641053)
- Estradiol results in decreased growth, in Embryo, Nonmammalian (PMID 33429043)
- Estradiol results in increased growth involved in heart morphogenesis, in Heart (PMID 27107150)
- 4-(6-bromo-1,3-benzodioxol-5-yl)-3a,4,5,9b-3H-cyclopenta(c)quinoline inhibits the reaction [Estradiol results in increased hepatocyte proliferation], in Hepatocytes (PMID 30641053)
- Estradiol results in increased hepatocyte proliferation, in Hepatocytes (PMID 30641053)
- GPER1 protein affects the reaction [Estradiol results in increased hepatocyte proliferation], in Hepatocytes (PMID 30641053)
- Estradiol results in increased hypoblast development, in Yolk Sac (PMID 27107150)
- Estradiol inhibits the reaction [tris(1,3-dichloro-2-propyl)phosphate results in increased hypomethylation of CpG island], in Blastula (PMID 31385694)
- Estradiol results in increased lipid biosynthetic process, in Liver (PMID 27014939)
- Estradiol results in increased lipid biosynthetic process, in Body Regions (PMID 31352104)
- [Estradiol results in increased lipid biosynthetic process] which results in decreased abundance of palmidrol, in Liver (PMID 27014939)
- [Estradiol results in increased lipid biosynthetic process] which results in increased abundance of anandamide, in Liver (PMID 27014939)
- [Estradiol results in increased lipid biosynthetic process] which results in increased abundance of glyceryl 2-arachidonate, in Liver (PMID 27014939)
- Estradiol affects liver development, in Liver (PMID 30641053)
- Estradiol inhibits the reaction [Anastrozole affects liver development], in Liver (PMID 30641053)
- [[Cadmium co-treated with [Polyvinyl Chloride results in increased abundance of Microplastics]] affects metabolic process] which results in increased abundance of Estradiol, in Intestines (PMID 39288879)
- [[Polypropylenes results in increased abundance of Microplastics] which affects metabolic process] which results in increased abundance of Estradiol, in Intestines (PMID 39288879)
- Estradiol affects mitotic cell cycle process, in Hepatocytes (PMID 30641053)
- [Estradiol affects mitotic cell cycle process] which results in increased mitotic S phase, in Hepatocytes (PMID 30641053)
- Estradiol results in increased neurogenesis, in Embryonic Structures, Hypothalamus (PMID 25583509)
- Estradiol results in decreased oocyte maturation, in Oocytes (PMID 26490843)
- Estradiol inhibits the reaction [Benzo(a)pyrene results in decreased optic vesicle morphogenesis], in Embryo, Nonmammalian (PMID 27633980)
- Estradiol inhibits the reaction [CYP19A1B affects optic vesicle morphogenesis], in Embryo, Nonmammalian (PMID 27633980)
- Estradiol inhibits the reaction [Fadrozole results in decreased optic vesicle morphogenesis], in Embryo, Nonmammalian (PMID 27633980)
- Estradiol results in increased positive regulation of heart rate, in Embryo, Nonmammalian (PMID 29065151)
- GPER1 protein affects the reaction [Estradiol results in increased positive regulation of heart rate], in Embryo, Nonmammalian (PMID 29065151)
- Estradiol results in increased positive regulation of intracellular estrogen receptor signaling pathway, in Heart (PMID 36195136)
- Estradiol results in increased positive regulation of intracellular estrogen receptor signaling pathway, in Liver (PMID 36195136)
- Estradiol results in increased positive regulation of leukocyte proliferation, in Neutrophils (PMID 29902668)
- Estradiol results in decreased regulation of cartilage development, in Head, Cartilage (PMID 29499231)
- [bisphenol S affects regulation of steroid hormone secretion] which results in increased abundance of Estradiol, in Plasma (PMID 35595038)
- Estradiol results in decreased spermatid development, in Testis (PMID 31352104)
- [bisphenol AF affects steroid metabolic process] which results in decreased secretion of Estradiol, in Gonads (PMID 36801538)
- [bisphenol F results in increased steroid metabolic process] which results in increased abundance of Estradiol, in Brain (PMID 36030852)
- [fluorene-9-bisphenol affects steroid metabolic process] which results in decreased secretion of Estradiol, in Gonads (PMID 36801538)
- Estradiol results in increased superoxide dismutase activity, in Liver (PMID 31352104)
- Estradiol inhibits the reaction [Fadrozole results in decreased swim bladder inflation], in Embryo, Nonmammalian (PMID 27633980)
- Estradiol results in decreased swim bladder inflation, in Embryo, Nonmammalian (PMID 27633980)
- Estradiol results in increased triglyceride biosynthetic process, in Liver (PMID 31352104)
- Estradiol results in increased triglyceride biosynthetic process, in Viscera (PMID 31352104)
- Estradiol results in increased vacuole organization, in Hepatocytes (PMID 31352104)
